HNRNPK: innate immunity interactions
Curated in InnateDB. Organism: Homo sapiens.

ADRB2 physically associates with HNRNPK (physical association). coimmunoprecipitation, epithelial cell, embryonic kidney cell line, PMID 23798571
EEB physically associates with HNRNPK (physical association). anti bait coimmunoprecipitation, epithelial cell, prostate gland, PMID 24457600
HNRNPK physically associates with CDKN1A promoter (physical association; CDKN1A DNA). chromatin immunoprecipitation assay, epithelial cell, cervical cancer cell line, PMID 23092970
HNRNPK physically associates with MDM2 (physical association; MDM2 DNA). anti bait coimmunoprecipitation, epithelial cell, cervical cancer cell line, PMID 23092970
HNRNPK physically associates with TP53 (physical association). anti bait coimmunoprecipitation, epithelial cell, cervical cancer cell line, PMID 23092970
NFAT5 forms a complex with DHX9, PARP1, EFTUD2, DDX21, HNRNPF, HNRNPM, DDX17, HSPA8, PRKDC, HSP90AB1, SNRNP200, XRCC5, HNRNPK, HNRNPU (complex assembly). anti tag coimmunoprecipitation, epithelial cell, embryonic kidney cell line, PMID 17148781
NFAT5 forms a complex with PRKDC, DHX9, DDX21, XRCC5, HNRNPM, HSPA8, HNRNPK, HNRNPF, and HSP90AB1 (complex assembly). anti tag coimmunoprecipitation, epithelial cell, embryonic kidney cell line, PMID 17148781